References for The Phosphate Permease (Pho1) Family (TC 2.A.94)
============================================================

Anheim, M., U. López-Sánchez, D. Giovannini, A.C. Richard, J. Touhami, L. N''Guyen, G. Rudolf, A. Thibault-Stoll, T. Frebourg, D. Hannequin, D. Campion, J.L. Battini, M. Sitbon, and G. Nicolas. (2016). XPR1 mutations are a rare cause of primary familial brain calcification. J Neurol 263: 1559-1564.
Burns, D., R. Berlinguer-Palmini, and A. Werner. (2024). XPR1: a regulator of cellular phosphate homeostasis rather than a Pi exporter. Pflugers Arch 476: 861-869.
Giovannini, D., J. Touhami, P. Charnet, M. Sitbon, and J.L. Battini. (2013). Inorganic phosphate export by the retrovirus receptor XPR1 in metazoans. Cell Rep 3: 1866-1873.
Hamburger, D., E. Rezzonico, J. MacDonald-Comber Petétot, C. Somerville, and Y. Poirier. (2002). Identification and characterization of the Arabidopsis PHO1 gene involved in phosphate loading to the xylem. Plant Cell 14: 889-902.
Legati, A., D. Giovannini, G. Nicolas, U. López-Sánchez, B. Quintáns, J.R. Oliveira, R.L. Sears, E.M. Ramos, E. Spiteri, M.J. Sobrido, &.#.1.9.3.;. Carracedo, C. Castro-Fernández, S. Cubizolle, B.L. Fogel, C. Goizet, J.C. Jen, S. Kirdlarp, A.E. Lang, Z. Miedzybrodzka, W. Mitarnun, M. Paucar, H. Paulson, J. Pariente, A.C. Richard, N.S. Salins, S.A. Simpson, P. Striano, P. Svenningsson, F. Tison, V.K. Unni, O. Vanakker, M.W. Wessels, S. Wetchaphanphesat, M. Yang, F. Boller, D. Campion, D. Hannequin, M. Sitbon, D.H. Geschwind, J.L. Battini, and G. Coppola. (2015). Mutations in XPR1 cause primary familial brain calcification associated with altered phosphate export. Nat. Genet. 47: 579-581.
Quaghebeur, M., and Z. Rengel. (2004). Arsenic uptake, translocation and speciation in pho1 and pho2 mutants of Arabidopsis thaliana. Physiol. Plant. 120: 280-286.
Sardana, R., C.M. Highland, B.E. Straight, C.F. Chavez, J.C. Fromme, and S.D. Emr. (2021). Golgi membrane protein Erd1 Is essential for recycling a subset of Golgi glycosyltransferases. Elife 10:.
Stefanovic, A., C. Ribot, H. Rouached, Y. Wang, J. Chong, L. Belbahri, S. Delessert, and Y. Poirier. (2007). Members of the PHO1 gene family show limited functional redundancy in phosphate transfer to the shoot, and are regulated by phosphate deficiency via distinct pathways. Plant J. 50: 982-994.
Wild, R., R. Gerasimaite, J.Y. Jung, V. Truffault, I. Pavlovic, A. Schmidt, A. Saiardi, H.J. Jessen, Y. Poirier, M. Hothorn, and A. Mayer. (2016). Control of eukaryotic phosphate homeostasis by inositol polyphosphate sensor domains. Science 352: 986-990.
Zhang, W., Y. Chen, Z. Guan, Y. Wang, M. Tang, Z. Du, J. Zhang, M. Cheng, J. Zuo, Y. Liu, Q. Wang, Y. Liu, D. Zhang, P. Yin, L. Ma, and Z. Liu. (2025). Structural insights into the mechanism of phosphate recognition and transport by XPR1. Nat Commun 16: 18.